chitin degradation I (archaea) (MetaCyc pathway)

9 reactions in ModelSEED biochemistry, ordered through shared intermediates.

1. CHITIN <=> Chitodextrins
  poly[1,4-(N-acetyl-beta-D-glucosaminide)] glycanohydrolase, rxn17919; EC 3.2.1.14
2. H2O + Chitodextrins <=> 2 Chitobiose
  unnamed reaction, rxn41574; EC 3.2.1.200, 3.2.1.201
3. H2O + Chitobiose <=> Acetate + 2-acetamido-4-O-(2-amino-2-deoxy-beta-D-glucopyranosyl)-2-deoxy-D-glucose
  N,N'-diacetylchitobiose deacetylase (nonreducing end), rxn22985; EC 3.5.1.-; dG'0 -3.5 +/- 0.6 kcal/mol (eQuilibrator)
4. H2O + 2-acetamido-4-O-(2-amino-2-deoxy-beta-D-glucopyranosyl)-2-deoxy-D-glucose => N-Acetyl-D-glucosamine + GLUM
  2-acetamido-4-O-(2-amino-2-deoxy-beta-D-glucopyranosyl)-2-deoxy-D-glucose exo-beta-D-glucosaminidase, rxn22987; EC 3.2.1.-; dG'0 -3.5 +/- 0.6 kcal/mol (eQuilibrator)
5. ADP + GLUM <=> AMP + H+ + D-Glucosamine phosphate
  ADP-dependent N-acetyl-D-glucosamine kinase, rxn22988; EC 2.7.1.147
6. H2O + D-Glucosamine phosphate <=> NH3 + beta-D-Fructose 6-phosphate
  D-glucosamine-6-phosphate aminohydrolase (ketol isomerizing), rxn15061; EC 3.5.99.6; dG'0 1.2 +/- 0.0 kcal/mol (openTECR)
7. H2O + alpha-D-glucosamine 6-phosphate <=> NH3 + beta-D-Fructose 6-phosphate
  unnamed reaction, rxn40734; EC 3.5.99.6; dG'0 1.2 +/- 0.0 kcal/mol (openTECR)
8. H2O => Chitobiose
  RXN-12309.c, rxn22768; EC 3.2.1.-
9. H2O + CHITIN <=> 2 Chitodextrins
  unnamed reaction, rxn44069; EC 3.2.1.14

Classes: Chitin Degradation; Polysaccharide Degradation; Polymeric Compound Degradation; Carbohydrate Degradation; Degradation/Utilization/Assimilation